BAY-7598
Type: synthetic organic

Targets:
1. MMP12 [MMP12] (inhibitor, binding; pKd 11.4; human)
2. MMP12 [MMP12] (inhibitor, inhibition; pIC50 10.1; human)